Atherothrombosis and the NLRP3 Inflammasome – Endogenous Mechanisms of Inhibition
Atherothrombosis and the NLRP3 Inflammasome – Endogenous Mechanisms of Inhibition. Mohan Satish, et al. Transl Res. ;215:75-85. PMC6889001, F2

SPMs inhibitory mechanisms have been evidenced with decrease secretion of pro-IL-1ß and pro-IL-18, and likewise decreased IL-1ß and IL-18 (via diminished caspase activity). SPMs have also been shown to decrease NLRP3 inflammasome activation via suppressed lipid raft redox and decreased ROS generation, in addition to preventing the assembly of the inflammasome via hindering oligomerization of ASC. On a proinflammatory note, caspase-1 can diminish SPM synthesis. ATG inhibitory mechanisms against NLRP3 inflammasome activation have been evidenced with decreased ROS generation (noted via SIRT3), increased cholesterol efflux, and inhibited anion flux. Additionally, an assembled NLRP3 inflammasome complex can be ubiquitinated and degraded via autophagic mechanisms, and thereby decrease caspase 1 activity to diminish IL-1ß and IL-18 release. On a proinflammatory note, defective autophagy promotes a hyperactive response to PAMP/DAMPs and has been noted with cholesterol crystal substrate. Together, it is quite possible both SPMs and ATG offer routes to address atherosclerosis and atherothrombosis via these mechanisms described.

Automatic matches of the figure's words to Homo sapiens gene names (unchecked): TLR4, PTMS, NLRP3, SIRT3, IL18
